Text mining of the figure suggests these Homo sapiens genes: BATF, STAT3, FOXO1, MTOR

Caption: PD-1 functions to inhibit T cell activation not only by attenuating TCR signaling (SHP-1/2), but also by enhancing the expression of genes that impair T cell function. PI3K-Akt-mTOR, JNK, and Ras-MEK-ERK signals are crucial regulators for PD-1-mediated inhibitory effect on T cell immune. PD-L2 is mainly expressed on B cells. Oct2 can regulate PD-L2 gene expression in B-1 cells and at low antigen concentrations, PD-L2-PD-1interactions suppressed B cell function by inhibiting TCR-B7-CD28 signals.
Paper: The anticancer immune response of anti-PD-1/PD-L1 and the genetic determinants of response to anti-PD-1/PD-L1 antibodies in cancer patients. Xinbing Sui, et al. Oncotarget. 2015 Aug 14;6(23):19393-19404. PMC4637293, Figure 1
Pathway figure: Anticancer immune response of anti-PD-1/PD-L1 and the genetic determinants of response to anti-PD-1/PD-L1 antibodies in cancer patients
